PTGER3 (prostaglandin E receptor 3 (subtype EP3))
Signalling relations curated in SPIKE. Organism: Homo sapiens.

- Member of: Rhodopsin-alpha (family)